Reactions and enzymes of one metabolic pathway
1. sn-glycerol 1-phosphate + NADP+ = glycerone phosphate + NADPH + H+
   enzyme: glycerol 2-dehydrogenase (NADP+) (EC 1.1.1.156) [Saccharomyces cerevisiae S288C GCY1]; indole-3-acetaldehyde reductase (NADPH) (EC 1.1.1.191); alcohol dehydrogenase (NADP+) (EC 1.1.1.2) [Homo sapiens AKR1A1, AKR7A3; Mus musculus Akr1a1; Saccharomyces cerevisiae S288C ADH6, ADH7, YPR1; Escherichia coli K-12 ahr, dkgA, dkgB, gpr, yahK, yeaE, yqhD]; aldose reductase (EC 1.1.1.21) [Homo sapiens AKR1B1; Mus musculus Akr1b7, Akr1b8, Akr1b1; Saccharomyces cerevisiae S288C GRE3]; sn-glycerol-1-phosphate dehydrogenase (EC 1.1.1.261) [Bacillus subtilis subsp. subtilis str. 168 egsA]; glucose-6-phosphate dehydrogenase (NADP+) (EC 1.1.1.49) [Homo sapiens G6PD; Mus musculus G6pdx, G6pd2; Saccharomyces cerevisiae S288C ZWF1; Escherichia coli K-12 zwf; Arabidopsis thaliana G6PD1, G6PD2, G6PD3, G6PD5, G6PD6; Bacillus subtilis subsp. subtilis str. 168 zwf]; glycerol-3-phosphate dehydrogenase (NAD+) (EC 1.1.1.8) [Homo sapiens GPD1L, GPD1; Mus musculus Gpd1l, Gpd1; Saccharomyces cerevisiae S288C GPD1, GPD2; Arabidopsis thaliana DHAPRD, GLY1, At3g07690, GPDHC1]; glycerol-3-phosphate dehydrogenase [NAD(P)+] (EC 1.1.1.94) [Escherichia coli K-12 gpsA; Bacillus subtilis subsp. subtilis str. 168 gpsA]; trans-1,2-dihydrobenzene-1,2-diol dehydrogenase (EC 1.3.1.20) [Homo sapiens AKR1C1, AKR1C2, DHDH; Mus musculus Dhdh]
   note: NAD+ (see R00842); see NADH (R05679); natural substrates
   ids: KEGG R00844,R05680; MetaCyc 1.1.1.261-RXN,GLYC3PDEHYDROGBIOSYN-RXN; SABIO-RK 1184,5276; BRENDA BR22612,BR29350
2. sn-glycerol 1-phosphate + NAD+ = glycerone phosphate + NADH + H+
   enzyme: alcohol dehydrogenase (EC 1.1.1.1) [Homo sapiens ADH1A, ADH1B, ADH1C, ADH6, ADH7, ADH5; Mus musculus Adh1, Adh7, Adh5; Saccharomyces cerevisiae S288C ADH1, ADH2, ADH3, ADH4, ADH5, SFA1; Escherichia coli K-12 yiaY, adhE, adhP, eutG, frmA; Arabidopsis thaliana ADH1, At1g22430, At1g22440, At1g32780, At1g64710, At4g22110, At5g24760, At5g42250, ADH2]; sn-glycerol-1-phosphate dehydrogenase (EC 1.1.1.261) [Bacillus subtilis subsp. subtilis str. 168 egsA]; glycerol-3-phosphate dehydrogenase (NAD+) (EC 1.1.1.8) [Homo sapiens GPD1L, GPD1; Mus musculus Gpd1l, Gpd1; Saccharomyces cerevisiae S288C GPD1, GPD2; Arabidopsis thaliana DHAPRD, GLY1, At3g07690, GPDHC1]; glycerol-3-phosphate dehydrogenase [NAD(P)+] (EC 1.1.1.94) [Escherichia coli K-12 gpsA; Bacillus subtilis subsp. subtilis str. 168 gpsA]; glycerol-3-phosphate dehydrogenase (EC 1.1.5.3) [Homo sapiens GPD2; Mus musculus Gpd2; Saccharomyces cerevisiae S288C GUT2; Escherichia coli K-12 glpA, glpB, glpD; Arabidopsis thaliana SDP6; Bacillus subtilis subsp. subtilis str. 168 glpD]
   note: NADP+ (ec 1.1.1.94, see R00844); see R05680 (NADPH); natural substrates
   ids: KEGG R00842,R05679; MetaCyc 1.1.1.261-RXN_WOP,1.1.1.8-RXN,GLYC3PDEHYDROGBIOSYN-RXN_WOP; SABIO-RK 1183,5275; BRENDA BR22612_WOP,BR29339,BS373321
3. all-trans-pentaprenyl diphosphate + sn-glycerol 1-phosphate = sn-3-O-(farnesylgeranyl)glycerol 1-phosphate + diphosphate
   enzyme: phosphoglycerol geranylfarnesyltransferase (EC 2.5.1.155)
   note: natural substrates
   ids: MetaCyc RXN-23119; BRENDA BR53470
4. geranylgeranyl diphosphate + isopentenyl diphosphate = (2E,6E,10E,14E)-geranylfarnesyl diphosphate + diphosphate
   enzyme: geranylfarnesyl diphosphate synthase (EC 2.5.1.81); trifunctional (all-E)-isoprenyl diphospate synthase (EC 2.5.1.B41)
   note: natural substrates
   ids: KEGG R07475; MetaCyc RXN-8813; BRENDA BR48628
5. all-trans-pentaprenyl diphosphate + sn-3-O-(farnesylgeranyl)glycerol 1-phosphate = 2,3-bis-O-(geranylfarnesyl)-sn-glycerol 1-phosphate + diphosphate
   enzyme: geranylfarnesylglycerol-phosphate geranylfarnesyltransferase (EC 2.5.1.156)
   note: natural substrates
   ids: MetaCyc RXN-23120; BRENDA BR53471
6. 2,3-bis-O-sesterterpanyl-sn-glycerol 1-phosphate + oxidized ferredoxin [iron-sulfur] cluster = 2,3-bis-O-geranylfarnesyl-sn-glycerol 1-phosphate + reduced ferredoxin [iron-sulfur] cluster + H+
   enzyme:  (EC 1.3.7.M2)
   note: natural substrates, generic, protein
   ids: MetaCyc RXN-23121
7. 2,3-bis-O-sesterterpanyl-sn-glycerol 1-phosphate + CTP + H+ = CDP-2,3-bis-O-sesterterpanyl-sn-glycerol + diphosphate
   enzyme: CDP-2,3-bis-(O-geranylgeranyl)-sn-glycerol synthase (EC 2.7.7.67)
   note: natural substrates
   ids: MetaCyc RXN-23122
8. 2,3-bis-O-geranylfarnesyl-sn-glycerol 1-phosphate + CTP + H+ = CDP-2,3-bis-O-geranylfarnesyl-sn-glycerol + diphosphate
   enzyme: CDP-2,3-bis-(O-geranylgeranyl)-sn-glycerol synthase (EC 2.7.7.67)
   note: natural substrates
   ids: MetaCyc RXN-23123
9. CDP-2,3-bis-O-sesterterpanyl-sn-glycerol + 1D-myo-inositol 3-monophosphate = 2,3-bis-O-sesterterpanyl-sn-glycero-1-phospho-1'-myo-inositol 3-phosphate + CMP + H+
   enzyme: archaetidylinositol phosphate synthase (EC 2.7.8.39)
   note: natural substrates
   ids: MetaCyc RXN-23126
10. UDP-alpha-D-glucose + 2,3-bis-O-sesterterpanyl-sn-glycero-1-phospho-1'-myo-inositol = 2,3-bis-O-sesterterpanyl-sn-glycero-1-phospho-1'-(2'-O-alpha-D-glucosyl)-myo-inositol + UDP + H+
   enzyme:  (EC 2.4.1)
   note: natural substrates
   ids: MetaCyc RXN-23129
11. 2,3-bis-O-sesterterpanyl-sn-glycero-1-phospho-1'-myo-inositol 3-phosphate + H2O = 2,3-bis-O-sesterterpanyl-sn-glycero-1-phospho-1'-myo-inositol + phosphate
   enzyme: phosphatidylinositol-3-phosphatase (EC 3.1.3.64) [Homo sapiens MTMR7, SACM1L; Mus musculus Mtmr7, Sacm1l; Saccharomyces cerevisiae S288C SAC1, YMR1; Arabidopsis thaliana MTM1, MTM2, SAC1]
   note: natural substrates
   ids: MetaCyc RXN-23127
Gene names in square brackets are Swiss-Prot proteins with that EC number.

Pathway: C25,25 CDP-archaeol biosynthesis (MetaCyc pathway; reactions matched in BKMS-react)